# MerR family transcriptional regulator, mercuric resistance operon regulatory protein
KEGG ortholog K08365
Symbol: merR

## Functional classification
- KEGG Orthology (KO) > Brite Hierarchies > Protein families: genetic information processing > Transcription factors
- Transcription factors > Prokaryotic type > Helix-turn-helix > MerR family

## Cross-references
- COG: COG0789

## References
- Barkay T et al. Bacterial mercury resistance from atoms to ecosystems. FEMS Microbiol Rev 27:355-84 (2003) doi:10.1016/S0168-6445(03)00046-9
- Liebert CA et al. Transposon Tn21, flagship of the floating genome. Microbiol Mol Biol Rev 63:507-22 (1999)
